UDP-N-acetyl-alpha-D-glucosamine biosynthesis in Francisella tularensis subsp. mediasiatica (strain FSC147)

Class: Nucleotide-sugar biosynthesis

Sub-pathway: N-acetyl-alpha-D-glucosamine 1-phosphate from alpha-D-glucosamine 6-phosphate (route II)
Step 2 of 2: Bifunctional protein GlmU, gene glmU (FTM_0542), UniProt B2SFB5, EC 2.7.7.23, 2.3.1.157
  alpha-D-glucosamine 1-phosphate + acetyl-CoA = N-acetyl-alpha-D-glucosamine 1-phosphate + CoA + H(+) [RHEA:13725]
  N-acetyl-alpha-D-glucosamine 1-phosphate + UTP + H(+) = UDP-N-acetyl-alpha-D-glucosamine + diphosphate [RHEA:13509]
  Cofactors: Mg(2+)
  Location: Cytoplasm
  Function: Catalyzes the last two sequential reactions in the de novo biosynthetic pathway for UDP-N-acetylglucosamine (UDP-GlcNAc). The C-terminal domain catalyzes the transfer of acetyl group from acetyl coenzyme A to glucosamine-1-phosphate (GlcN-1-P) to produce N-acetylglucosamine-1-phosphate (GlcNAc-1-P), which is converted into UDP-GlcNAc by the transfer of uridine 5-monophosphate (from uridine 5-triphosphate), a reaction catalyzed by the N-terminal domain.
  Evidence for the pathway: by sequence model

Sub-pathway: UDP-N-acetyl-alpha-D-glucosamine from N-acetyl-alpha-D-glucosamine 1-phosphate
Step 1 of 1: Bifunctional protein GlmU, gene glmU (FTM_0542), UniProt B2SFB5, EC 2.7.7.23, 2.3.1.157
  alpha-D-glucosamine 1-phosphate + acetyl-CoA = N-acetyl-alpha-D-glucosamine 1-phosphate + CoA + H(+) [RHEA:13725]
  N-acetyl-alpha-D-glucosamine 1-phosphate + UTP + H(+) = UDP-N-acetyl-alpha-D-glucosamine + diphosphate [RHEA:13509]
  Cofactors: Mg(2+)
  Location: Cytoplasm
  Evidence for the pathway: by sequence model
